Pathway figure: Upregulation of skeletal muscle PGC-1A through the elevation of cyclic AMP levels by Cyanidin-3-glucoside enhances exercise performance
Paper: Upregulation of skeletal muscle PGC-1α through the elevation of cyclic AMP levels by Cyanidin-3-glucoside enhances exercise performance. Toshiya Matsukawa, et al. Sci Rep. 2017;7:44799. PMC5357948, F6
Text mining of the figure suggests these Mus musculus genes: oh, Tfam, mct1, Ldhb

Caption: Increase of lactate metabolism in response to Cy3G-induced PGC-1α upregulation enhanced exercise performance and reduced fatigue. This PGC-1α upregulation is modulated by CaMKK–AMPK pathway via the elevation of intracellular cAMP levels.
